MEX67-MTR2 mRNA nuclear export factor complex
Organism: Saccharomyces cerevisiae S288C
Complex Portal accession: CPX-1142
Assembly: Heterodimer

Mediates the export of bulk mRNA through direct interactions with both the mRNA cargo and nuclear pore proteins that contain characteristic phenylalanine-glycine repeating sequence motifs (FG-nucleoporins). Also contributes to ribosomal subunit export.

Properties: The alignment of the leucine rich repeat and nuclear transport factor 2-like domains of MEX67 functions to generate an extensive positively-charged surface on the molecule that facilitates RNA binding and which positions the mRNA cargo.

Gene Ontology: ribosomal large subunit export from nucleus (GO:0000055); ribosomal small subunit export from nucleus (GO:0000056); ribosomal small subunit binding (GO:0043024); ribosomal large subunit binding (GO:0043023); RNA binding (GO:0003723); nuclear RNA export factor complex (GO:0042272); mRNA export from nucleus (GO:0006406); nucleus (GO:0005634)

Components:
MTR2 (mRNA transport regulator MTR2, UniProt P34232), 1 copy
MEX67 (mRNA export factor MEX67, UniProt Q99257), 1 copy

PDB structures: 4WWU, 1of5
Evidence: physical interaction evidence used in manual assertion (ECO:0000353); intact:EBI-15096507